TUBGCP5 (tubulin, gamma complex associated protein 5)
Signalling relations curated in SPIKE. Organism: Homo sapiens.

- Member of: Tubulin gamma (family)